iEC042_1314: Glycerophospholipid Metabolism (part 2 of 2)
Organism: Escherichia coli 042
246 reactions and 24 genes.

- 2-Acyl-sn-glycero-3-phosphoglycerol (n-C18:1) + ATP + Octadecenoate (n-C18:1) -> AMP + Phosphatidylglycerol (dioctadec-11-enoyl, n-C18:1) + Diphosphate in the cytosol. 2-acyl-glycerophospho-glycerol acyltransferase (n-C18:1), encoded by aas.
- Acetol cytosol + H+ + NADH -> (R)-Propane-1,2-diol + NAD+ in the cytosol. Aldose reductase (acetol), encoded by gldA.
- Sn-Glycero-3-phosphocholine + H2O -> Choline + Glycerol 3-phosphate + H+ in the cytosol. Glycerophosphodiester phosphodiesterase (Glycerophosphocholine) (EC 3.1.4.46, 3.1.4.2), encoded by ugpQ.
- Sn-Glycero-3-phosphocholine + H2O -> Choline + Glycerol 3-phosphate + H+ in the periplasm. Glycerophosphodiester phosphodiesterase (Glycerophosphocholine) (EC 3.1.4.46, 3.1.4.2), encoded by glpQ.
- Glycerophosphoserine + H2O -> Glycerol 3-phosphate + H+ + L-Serine in the cytosol. Glycerophosphodiester phosphodiesterase (Glycerophosphoserine) (EC 3.1.4.46), encoded by ugpQ.
- Glycerophosphoserine + H2O -> Glycerol 3-phosphate + H+ + L-Serine in the periplasm. Glycerophosphodiester phosphodiesterase (Glycerophosphoserine) (EC 3.1.4.46), encoded by glpQ.
- Sn-Glycero-3-phospho-1-inositol + H2O -> Glycerol 3-phosphate + H+ + Myo-Inositol in the cytosol. Glycerophosphodiester phosphodiesterase (Glycerophosphoinositol) (EC 3.1.4.44), encoded by ugpQ.
- Sn-Glycero-3-phospho-1-inositol + H2O -> Glycerol 3-phosphate + H+ + Myo-Inositol in the periplasm. Glycerophosphodiester phosphodiesterase (Glycerophosphoinositol) (EC 3.1.4.44), encoded by glpQ.
- 2-dodecanoyl-sn-glycerol 3-phosphate + H2O -> Dodecanoate (n-C12:0) + Glycerol 3-phosphate + 2 H+ in the cytosol. Lysophospholipase L2 (2-acylglycerophosphotidate, n-C12:0) (EC 3.1.1.5), encoded by pldB.
- 2-tetradecanoyl-sn-glycerol 3-phosphate + H2O -> Glycerol 3-phosphate + 2 H+ + Tetradecanoate (n-C14:0) in the cytosol. Lysophospholipase L2 (2-acylglycerophosphotidate, n-C14:0) (EC 3.1.1.5), encoded by pldB.
- 2-tetradec-7-enoyl-sn-glycerol 3-phosphate + H2O -> Glycerol 3-phosphate + 2 H+ + Tetradecenoate (n-C14:1) in the cytosol. Lysophospholipase L2 (2-acylglycerophosphotidate, n-C14:1) (EC 3.1.1.5), encoded by pldB.
- 2-hexadecanoyl-sn-glycerol 3-phosphate + H2O -> Glycerol 3-phosphate + 2 H+ + Hexadecanoate (n-C16:0) in the cytosol. Lysophospholipase L2 (2-acylglycerophosphotidate, n-C16:0) (EC 3.1.1.5), encoded by pldB.
- 2-hexadec-9-enoyl-sn-glycerol 3-phosphate + H2O -> Glycerol 3-phosphate + 2 H+ + Hexadecenoate (n-C16:1) in the cytosol. Lysophospholipase L2 (2-acylglycerophosphotidate, n-C16:1), encoded by pldB.
- 2-octadecanoyl-sn-glycerol 3-phosphate + H2O -> Glycerol 3-phosphate + 2 H+ + Octadecanoate (n-C18:0) in the cytosol. Lysophospholipase L2 (2-acylglycerophosphotidate, n-C18:0) (EC 3.1.1.5), encoded by pldB.
- 2-octadec-11-enoyl-sn-glycerol 3-phosphate + H2O -> Glycerol 3-phosphate + 2 H+ + Octadecenoate (n-C18:1) in the cytosol. Lysophospholipase L2 (2-acylglycerophosphotidate, n-C18:1), encoded by pldB.
- 2-Acyl-sn-glycero-3-phosphoethanolamine (n-C12:0) + H2O -> Dodecanoate (n-C12:0) + Sn-Glycero-3-phosphoethanolamine + H+ in the cytosol. Lysophospholipase L2 (2-acylglycerophosphoethanolamine, n-C12:0), encoded by pldB.
- 2-Acyl-sn-glycero-3-phosphoethanolamine (n-C14:0) + H2O -> Sn-Glycero-3-phosphoethanolamine + H+ + Tetradecanoate (n-C14:0) in the cytosol. Lysophospholipase L2 (2-acylglycerophosphoethanolamine, n-C14:0), encoded by pldB.
- 2-Acyl-sn-glycero-3-phosphoethanolamine (n-C14:1) + H2O -> Sn-Glycero-3-phosphoethanolamine + H+ + Tetradecenoate (n-C14:1) in the cytosol. Lysophospholipase L2 (2-acylglycerophosphoethanolamine, n-C14:1), encoded by pldB.
- 2-Acyl-sn-glycero-3-phosphoethanolamine (n-C16:0) + H2O -> Sn-Glycero-3-phosphoethanolamine + H+ + Hexadecanoate (n-C16:0) in the cytosol. Lysophospholipase L2 (2-acylglycerophosphoethanolamine, n-C16:0) (EC 3.1.1.5), encoded by pldB.
- 2-Acyl-sn-glycero-3-phosphoethanolamine (n-C16:1) + H2O -> Sn-Glycero-3-phosphoethanolamine + H+ + Hexadecenoate (n-C16:1) in the cytosol. Lysophospholipase L2 (2-acylglycerophosphoethanolamine, n-C16:1), encoded by pldB.
- 2-Acyl-sn-glycero-3-phosphoethanolamine (n-C18:0) + H2O -> Sn-Glycero-3-phosphoethanolamine + H+ + Octadecanoate (n-C18:0) in the cytosol. Lysophospholipase L2 (2-acylglycerophosphoethanolamine, n-C18:0) (EC 3.1.1.5), encoded by pldB.
- 2-Acyl-sn-glycero-3-phosphoethanolamine (n-C18:1) + H2O -> Sn-Glycero-3-phosphoethanolamine + H+ + Octadecenoate (n-C18:1) in the cytosol. Lysophospholipase L2 (2-acylglycerophosphoethanolamine, n-C18:1), encoded by pldB.
- 2-Acyl-sn-glycero-3-phosphoglycerol (n-C12:0) + H2O -> Dodecanoate (n-C12:0) + Glycerophosphoglycerol + H+ in the cytosol. Lysophospholipase L2 (2-acylglycerophosphoglycerol, n-C12:0), encoded by pldB.
- 2-Acyl-sn-glycero-3-phosphoglycerol (n-C14:0) + H2O -> Glycerophosphoglycerol + H+ + Tetradecanoate (n-C14:0) in the cytosol. Lysophospholipase L2 (2-acylglycerophosphoglycerol, n-C14:0), encoded by pldB.
- 2-Acyl-sn-glycero-3-phosphoglycerol (n-C14:1) + H2O -> Glycerophosphoglycerol + H+ + Tetradecenoate (n-C14:1) in the cytosol. Lysophospholipase L2 (2-acylglycerophosphoglycerol, n-C14:1), encoded by pldB.
- 2-Acyl-sn-glycero-3-phosphoglycerol (n-C16:0) + H2O -> Glycerophosphoglycerol + H+ + Hexadecanoate (n-C16:0) in the cytosol. Lysophospholipase L2 (2-acylglycerophosphoglycerol, n-C16:0), encoded by pldB.
- 2-Acyl-sn-glycero-3-phosphoglycerol (n-C16:1) + H2O -> Glycerophosphoglycerol + H+ + Hexadecenoate (n-C16:1) in the cytosol. Lysophospholipase L2 (2-acylglycerophosphoglycerol, n-C16:1), encoded by pldB.
- 2-Acyl-sn-glycero-3-phosphoglycerol (n-C18:0) + H2O -> Glycerophosphoglycerol + H+ + Octadecanoate (n-C18:0) in the cytosol. Lysophospholipase L2 (2-acylglycerophosphoglycerol, n-C18:0), encoded by pldB.
- 2-Acyl-sn-glycero-3-phosphoglycerol (n-C18:1) + H2O -> Glycerophosphoglycerol + H+ + Octadecenoate (n-C18:1) in the cytosol. Lysophospholipase L2 (2-acylglycerophosphoglycerol, n-C18:1), encoded by pldB.
- H2O + Phosphatidylglycerophosphate (ditetradec-7-enoyl, n-C14:1) -> Phosphatidylglycerol (ditetradec-7-enoyl, n-C14:1) + Phosphate in the periplasm. Phosphatidylglycerol phosphate phosphatase (periplasm, n-C14:1), encoded by pgpA or pgpB.
- 2 Phosphatidylglycerol (ditetradec-7-enoyl, n-C14:1) <-> Cardiolipin (tetratetradec-7-enoyl, n-C14:1) + Glycerol in the periplasm. Cardiolipin synthase (periplasmic, n-C14:1), encoded by EC042_0879 or cls.
- Cardiolipin (tetratetradec-7-enoyl, n-C14:1) + H2O -> H+ + 1,2-ditetradec-7-enoyl-sn-glycerol 3-phosphate + Phosphatidylglycerol (ditetradec-7-enoyl, n-C14:1) in the periplasm. Cardiolipin hydrolase (periplasm, n-C14:1), no gene assigned.
- H2O + 1,2-ditetradec-7-enoyl-sn-glycerol 3-phosphate -> 1,2-Diacyl-sn-glycerol (ditetradec-7-enoyl, n-C14:1) + Phosphate in the periplasm. Phosphatidate phosphatase (periplasmic, n-C14:1), encoded by pgpB.
- H2O + 1,2-ditetradec-7-enoyl-sn-glycerol 3-phosphate -> 1-tetradec-7-enoyl-sn-glycerol 3-phosphate + H+ + Tetradecenoate (n-C14:1) in the periplasm. Phospholipase A2 (phosphatidate, n-C14:1) (periplasm) (EC 3.1.1.4), encoded by pldA.
- 1-tetradec-7-enoyl-sn-glycerol 3-phosphate + H2O -> Glycerol 3-phosphate + H+ + Tetradecenoate (n-C14:1) in the periplasm. Lysophospholipase L1 (2-acylglycerophosphotidate, n-C14:1) (periplasm) (EC 3.1.1.5), encoded by tesA.
- H2O + 1,2-ditetradec-7-enoyl-sn-glycerol 3-phosphate -> 2-tetradec-7-enoyl-sn-glycerol 3-phosphate + Tetradecenoate (n-C14:1) in the periplasm. Phospholipase A1 (phosphatidate, n-C14:1) (periplasm) (EC 3.1.1.32), encoded by pldA.
- H2O + Phosphatidylglycerol (ditetradec-7-enoyl, n-C14:1) -> 2-Acyl-sn-glycero-3-phosphoglycerol (n-C14:1) + H+ + Tetradecenoate (n-C14:1) in the periplasm. Phospholipase A1 (phosphatidylglycerol, n-C14:1) (periplasm), encoded by pldA.
- H2O + Phosphatidylglycerol (ditetradec-7-enoyl, n-C14:1) -> 1-Acyl-sn-glycero-3-phosphoglycerol (n-C14:1) + H+ + Tetradecenoate (n-C14:1) in the periplasm. Phospholipase A2 (phosphatidylglycerol, n-C14:1) (periplasm), encoded by pldA.
- 1-Acyl-sn-glycero-3-phosphoglycerol (n-C14:1) + H2O -> Glycerophosphoglycerol + H+ + Tetradecenoate (n-C14:1) in the periplasm. Lysophospholipase L1 (2-acylglycerophosphoglycerol, n-C14:1) (periplasm), encoded by tesA.
- Glycerophosphoglycerol + H2O -> Glycerol 3-phosphate + Glycerol + H+ in the periplasm. Glycerophosphodiester phosphodiesterase (Glycerophosphoglycerol) (EC 3.1.4.46), encoded by glpQ.
- 2 Phosphatidylglycerol (didodecanoyl, n-C12:0) <-> Cardiolipin (tetradodecanoyl, n-C12:0) + Glycerol in the periplasm. Cardiolipin synthase (periplasmic, n-C12:0), encoded by EC042_0879 or cls.
- Cardiolipin (tetradodecanoyl, n-C12:0) + H2O -> H+ + 1,2-didodecanoyl-sn-glycerol 3-phosphate + Phosphatidylglycerol (didodecanoyl, n-C12:0) in the periplasm. Cardiolipin hydrolase (periplasm, n-C12:0), no gene assigned.
- H2O + 1,2-didodecanoyl-sn-glycerol 3-phosphate -> 1,2-Diacyl-sn-glycerol (didodecanoyl, n-C12:0) + Phosphate in the periplasm. Phosphatidate phosphatase (periplasmic, n-C12:0), encoded by pgpB.
- H2O + 1,2-didodecanoyl-sn-glycerol 3-phosphate -> 2-dodecanoyl-sn-glycerol 3-phosphate + Dodecanoate (n-C12:0) in the periplasm. Phospholipase A1 (phosphatidate, n-C12:0) (periplasm) (EC 3.1.1.32), encoded by pldA.
- H2O + 1,2-didodecanoyl-sn-glycerol 3-phosphate -> 1-dodecanoyl-sn-glycerol 3-phosphate + Dodecanoate (n-C12:0) + H+ in the periplasm. Phospholipase A2 (phosphatidate, n-C12:0) (periplasm) (EC 3.1.1.4), encoded by pldA.
- 1-dodecanoyl-sn-glycerol 3-phosphate + H2O -> Dodecanoate (n-C12:0) + Glycerol 3-phosphate + H+ in the periplasm. Lysophospholipase L1 (2-acylglycerophosphotidate, n-C12:0) (periplasm) (EC 3.1.1.5), encoded by tesA.
- H2O + Phosphatidylglycerol (didodecanoyl, n-C12:0) -> 2-Acyl-sn-glycero-3-phosphoglycerol (n-C12:0) + Dodecanoate (n-C12:0) + H+ in the periplasm. Phospholipase A1 (phosphatidylglycerol, n-C12:0) (periplasm), encoded by pldA.
- H2O + Phosphatidylglycerol (didodecanoyl, n-C12:0) -> 1-Acyl-sn-glycero-3-phosphoglycerol (n-C12:0) + Dodecanoate (n-C12:0) + H+ in the periplasm. Phospholipase A2 (phosphatidylglycerol, n-C12:0) (periplasm), encoded by pldA.
- 1-Acyl-sn-glycero-3-phosphoglycerol (n-C12:0) + H2O -> Dodecanoate (n-C12:0) + Glycerophosphoglycerol + H+ in the periplasm. Lysophospholipase L1 (2-acylglycerophosphoglycerol, n-C12:0) (periplasm), encoded by tesA.
- 2 Phosphatidylglycerol (ditetradecanoyl, n-C14:0) <-> Cardiolipin (tetratetradecanoyl, n-C14:0) + Glycerol in the periplasm. Cardiolipin synthase (periplasmic, n-C14:0), encoded by cls or EC042_0879.
- Cardiolipin (tetratetradecanoyl, n-C14:0) + H2O -> H+ + 1,2-ditetradecanoyl-sn-glycerol 3-phosphate + Phosphatidylglycerol (ditetradecanoyl, n-C14:0) in the periplasm. Cardiolipin hydrolase (periplasm, n-C14:0), no gene assigned.
- H2O + 1,2-ditetradecanoyl-sn-glycerol 3-phosphate -> 1,2-Diacyl-sn-glycerol (ditetradecanoyl, n-C14:0) + Phosphate in the periplasm. Phosphatidate phosphatase (periplasmic, n-C14:0), encoded by pgpB.
- H2O + 1,2-ditetradecanoyl-sn-glycerol 3-phosphate -> 2-tetradecanoyl-sn-glycerol 3-phosphate + Tetradecanoate (n-C14:0) in the periplasm. Phospholipase A1 (phosphatidate, n-C14:0) (periplasm) (EC 3.1.1.32), encoded by pldA.
- H2O + 1,2-ditetradecanoyl-sn-glycerol 3-phosphate -> 1-tetradecanoyl-sn-glycerol 3-phosphate + H+ + Tetradecanoate (n-C14:0) in the periplasm. Phospholipase A2 (phosphatidate, n-C14:0) (periplasm) (EC 3.1.1.4), encoded by pldA.
- 1-tetradecanoyl-sn-glycerol 3-phosphate + H2O -> Glycerol 3-phosphate + H+ + Tetradecanoate (n-C14:0) in the periplasm. Lysophospholipase L1 (2-acylglycerophosphotidate, n-C14:0) (periplasm) (EC 3.1.1.5), encoded by tesA.
- H2O + Phosphatidylglycerol (ditetradecanoyl, n-C14:0) -> 2-Acyl-sn-glycero-3-phosphoglycerol (n-C14:0) + H+ + Tetradecanoate (n-C14:0) in the periplasm. Phospholipase A1 (phosphatidylglycerol, n-C14:0) (periplasm), encoded by pldA.
- H2O + Phosphatidylglycerol (ditetradecanoyl, n-C14:0) -> 1-Acyl-sn-glycero-3-phosphoglycerol (n-C14:0) + H+ + Tetradecanoate (n-C14:0) in the periplasm. Phospholipase A2 (phosphatidylglycerol, n-C14:0) (periplasm), encoded by pldA.
- 1-Acyl-sn-glycero-3-phosphoglycerol (n-C14:0) + H2O -> Glycerophosphoglycerol + H+ + Tetradecanoate (n-C14:0) in the periplasm. Lysophospholipase L1 (2-acylglycerophosphoglycerol, n-C14:0) (periplasm), encoded by tesA.
- 2 Phosphatidylglycerol (dihexadecanoyl, n-C16:0) <-> Cardiolipin (tetrahexadecanoyl, n-C16:0) + Glycerol in the periplasm. Cardiolipin synthase (periplasmic, n-C16:0), encoded by EC042_0879 or cls.
- Cardiolipin (tetrahexadecanoyl, n-C16:0) + H2O -> H+ + 1,2-dihexadecanoyl-sn-glycerol 3-phosphate + Phosphatidylglycerol (dihexadecanoyl, n-C16:0) in the periplasm. Cardiolipin hydrolase (periplasm, n-C16:0), no gene assigned.
- H2O + 1,2-dihexadecanoyl-sn-glycerol 3-phosphate -> 1,2-Diacyl-sn-glycerol (dihexadecanoyl, n-C16:0) + Phosphate in the periplasm. Phosphatidate phosphatase (periplasmic, n-C16:0) (EC 3.1.3.4), encoded by pgpB.
- H2O + 1,2-dihexadecanoyl-sn-glycerol 3-phosphate -> 1-hexadecanoyl-sn-glycerol 3-phosphate + H+ + Hexadecanoate (n-C16:0) in the periplasm. Phospholipase A2 (phosphatidate, n-C16:0) (periplasm) (EC 3.1.1.4), encoded by pldA.
- 1-hexadecanoyl-sn-glycerol 3-phosphate + H2O -> Glycerol 3-phosphate + H+ + Hexadecanoate (n-C16:0) in the periplasm. Lysophospholipase L1 (2-acylglycerophosphotidate, n-C16:0) (periplasm) (EC 3.1.1.5), encoded by tesA.
- H2O + 1,2-dihexadecanoyl-sn-glycerol 3-phosphate -> 2-hexadecanoyl-sn-glycerol 3-phosphate + Hexadecanoate (n-C16:0) in the periplasm. Phospholipase A1 (phosphatidate, n-C16:0) (periplasm) (EC 3.1.1.32), encoded by pldA.
- H2O + Phosphatidylglycerol (dihexadecanoyl, n-C16:0) -> 2-Acyl-sn-glycero-3-phosphoglycerol (n-C16:0) + H+ + Hexadecanoate (n-C16:0) in the periplasm. Phospholipase A1 (phosphatidylglycerol, n-C16:0) (periplasm), encoded by pldA.
- H2O + Phosphatidylglycerol (dihexadecanoyl, n-C16:0) -> 1-Acyl-sn-glycero-3-phosphoglycerol (n-C16:0) + H+ + Hexadecanoate (n-C16:0) in the periplasm. Phospholipase A2 (phosphatidylglycerol, n-C16:0) (periplasm), encoded by pldA.
- 1-Acyl-sn-glycero-3-phosphoglycerol (n-C16:0) + H2O -> Glycerophosphoglycerol + H+ + Hexadecanoate (n-C16:0) in the periplasm. Lysophospholipase L1 (2-acylglycerophosphoglycerol, n-C16:0) (periplasm), encoded by tesA.
- 2 Phosphatidylglycerol (dihexadec-9-enoyl, n-C16:1) <-> Cardiolipin (tetrahexadec-9-enoyl, n-C16:1) + Glycerol in the periplasm. Cardiolipin synthase (periplasmic, n-C16:1), encoded by cls or EC042_0879.
- Cardiolipin (tetrahexadec-9-enoyl, n-C16:1) + H2O -> H+ + 1,2-dihexadec-9-enoyl-sn-glycerol 3-phosphate + Phosphatidylglycerol (dihexadec-9-enoyl, n-C16:1) in the periplasm. Cardiolipin hydrolase (periplasm, n-C16:1), no gene assigned.
- H2O + 1,2-dihexadec-9-enoyl-sn-glycerol 3-phosphate -> 1,2-Diacyl-sn-glycerol (dihexadec-9-enoyl, n-C16:1) + Phosphate in the periplasm. Phosphatidate phosphatase (periplasmic, n-C16:1), encoded by pgpB.
- H2O + 1,2-dihexadec-9-enoyl-sn-glycerol 3-phosphate -> 2-hexadec-9-enoyl-sn-glycerol 3-phosphate + Hexadecenoate (n-C16:1) in the periplasm. Phospholipase A1 (phosphatidate, n-C16:1) (periplasm), encoded by pldA.
- H2O + 1,2-dihexadec-9-enoyl-sn-glycerol 3-phosphate -> 1-hexadec-9-enoyl-sn-glycerol 3-phosphate + H+ + Hexadecenoate (n-C16:1) in the periplasm. Phospholipase A2 (phosphatidate, n-C16:1) (periplasm), encoded by pldA.
- 1-hexadec-9-enoyl-sn-glycerol 3-phosphate + H2O -> Glycerol 3-phosphate + H+ + Hexadecenoate (n-C16:1) in the periplasm. Lysophospholipase L1 (2-acylglycerophosphotidate, n-C16:1) (periplasm), encoded by tesA.
- H2O + Phosphatidylglycerol (dihexadec-9-enoyl, n-C16:1) -> 2-Acyl-sn-glycero-3-phosphoglycerol (n-C16:1) + H+ + Hexadecenoate (n-C16:1) in the periplasm. Phospholipase A1 (phosphatidylglycerol, n-C16:1) (periplasm), encoded by pldA.
- H2O + Phosphatidylglycerol (dihexadec-9-enoyl, n-C16:1) -> 1-Acyl-sn-glycero-3-phosphoglycerol (n-C16:1) + H+ + Hexadecenoate (n-C16:1) in the periplasm. Phospholipase A2 (phosphatidylglycerol, n-C16:1) (periplasm), encoded by pldA.
- 1-Acyl-sn-glycero-3-phosphoglycerol (n-C16:1) + H2O -> Glycerophosphoglycerol + H+ + Hexadecenoate (n-C16:1) in the periplasm. Lysophospholipase L1 (2-acylglycerophosphoglycerol, n-C16:1) (periplasm), encoded by tesA.
- 2 Phosphatidylglycerol (dioctadecanoyl, n-C18:0) <-> Cardiolipin (tetraoctadecanoyl, n-C18:0) + Glycerol in the periplasm. Cardiolipin synthase (periplasmic, n-C18:0), encoded by EC042_0879 or cls.
- Cardiolipin (tetraoctadecanoyl, n-C18:0) + H2O -> H+ + 1,2-dioctadecanoyl-sn-glycerol 3-phosphate + Phosphatidylglycerol (dioctadecanoyl, n-C18:0) in the periplasm. Cardiolipin hydrolase (periplasm, n-C18:0), no gene assigned.
- H2O + 1,2-dioctadecanoyl-sn-glycerol 3-phosphate -> 1,2-Diacyl-sn-glycerol (dioctadecanoyl, n-C18:0) + Phosphate in the periplasm. Phosphatidate phosphatase (periplasmic, n-C18:0), encoded by pgpB.
- H2O + 1,2-dioctadecanoyl-sn-glycerol 3-phosphate -> 1-octadecanoyl-sn-glycerol 3-phosphate + H+ + Octadecanoate (n-C18:0) in the periplasm. Phospholipase A2 (phosphatidate, n-C18:0) (periplasm) (EC 3.1.1.4), encoded by pldA.
- 1-octadecanoyl-sn-glycerol 3-phosphate + H2O -> Glycerol 3-phosphate + H+ + Octadecanoate (n-C18:0) in the periplasm. Lysophospholipase L1 (2-acylglycerophosphotidate, n-C18:0) (periplasm) (EC 3.1.1.5), encoded by tesA.
- H2O + 1,2-dioctadecanoyl-sn-glycerol 3-phosphate -> 2-octadecanoyl-sn-glycerol 3-phosphate + Octadecanoate (n-C18:0) in the periplasm. Phospholipase A1 (phosphatidate, n-C18:0) (periplasm) (EC 3.1.1.32), encoded by pldA.
- H2O + Phosphatidylglycerol (dioctadecanoyl, n-C18:0) -> 2-Acyl-sn-glycero-3-phosphoglycerol (n-C18:0) + H+ + Octadecanoate (n-C18:0) in the periplasm. Phospholipase A1 (phosphatidylglycerol, n-C18:0) (periplasm), encoded by pldA.
- H2O + Phosphatidylglycerol (dioctadecanoyl, n-C18:0) -> 1-Acyl-sn-glycero-3-phosphoglycerol (n-C18:0) + H+ + Octadecanoate (n-C18:0) in the periplasm. Phospholipase A2 (phosphatidylglycerol, n-C18:0) (periplasm), encoded by pldA.
- 1-Acyl-sn-glycero-3-phosphoglycerol (n-C18:0) + H2O -> Glycerophosphoglycerol + H+ + Octadecanoate (n-C18:0) in the periplasm. Lysophospholipase L1 (2-acylglycerophosphoglycerol, n-C18:0) (periplasm), encoded by tesA.
- 2 Phosphatidylglycerol (dioctadec-11-enoyl, n-C18:1) <-> Cardiolipin (tetraoctadec-11-enoyl, n-C18:1) + Glycerol in the periplasm. Cardiolipin synthase (periplasmic, n-C18:1), encoded by EC042_0879 or cls.
- Cardiolipin (tetraoctadec-11-enoyl, n-C18:1) + H2O -> H+ + 1,2-dioctadec-11-enoyl-sn-glycerol 3-phosphate + Phosphatidylglycerol (dioctadec-11-enoyl, n-C18:1) in the periplasm. Cardiolipin hydrolase (periplasm, n-C18:1), no gene assigned.
- H2O + 1,2-dioctadec-11-enoyl-sn-glycerol 3-phosphate -> 1,2-Diacyl-sn-glycerol (dioctadec-11-enoyl, n-C18:1) + Phosphate in the periplasm. Phosphatidate phosphatase (periplasmic, n-C18:1), encoded by pgpB.
- H2O + 1,2-dioctadec-11-enoyl-sn-glycerol 3-phosphate -> 1-octadec-11-enoyl-sn-glycerol 3-phosphate + H+ + Octadecenoate (n-C18:1) in the periplasm. Phospholipase A2 (phosphatidate, n-C18:1) (periplasm), encoded by pldA.
- 1-octadec-11-enoyl-sn-glycerol 3-phosphate + H2O -> Glycerol 3-phosphate + H+ + Octadecenoate (n-C18:1) in the periplasm. Lysophospholipase L1 (2-acylglycerophosphotidate, n-C18:1) (periplasm), encoded by tesA.
- H2O + 1,2-dioctadec-11-enoyl-sn-glycerol 3-phosphate -> 2-octadec-11-enoyl-sn-glycerol 3-phosphate + Octadecenoate (n-C18:1) in the periplasm. Phospholipase A1 (phosphatidate, n-C18:1) (periplasm), encoded by pldA.
- H2O + Phosphatidylglycerol (dioctadec-11-enoyl, n-C18:1) -> 1-Acyl-sn-glycero-3-phosphoglycerol (n-C18:1) + H+ + Octadecenoate (n-C18:1) in the periplasm. Phospholipase A2 (phosphatidylglycerol, n-C18:1) (periplasm), encoded by pldA.
- 1-Acyl-sn-glycero-3-phosphoglycerol (n-C18:1) + H2O -> Glycerophosphoglycerol + H+ + Octadecenoate (n-C18:1) in the periplasm. Lysophospholipase L1 (2-acylglycerophosphoglycerol, n-C18:1) (periplasm), encoded by tesA.
- H2O + Phosphatidylglycerol (dioctadec-11-enoyl, n-C18:1) -> 2-Acyl-sn-glycero-3-phosphoglycerol (n-C18:1) + H+ + Octadecenoate (n-C18:1) in the periplasm. Phospholipase A1 (phosphatidylglycerol, n-C18:1) (periplasm), encoded by pldA.
- H2O + Phosphatidylglycerophosphate (dioctadec-11-enoyl, n-C18:1) -> Phosphatidylglycerol (dioctadec-11-enoyl, n-C18:1) + Phosphate in the periplasm. Phosphatidylglycerol phosphate phosphatase (periplasm, n-C18:1) (EC 3.1.3.27), encoded by pgpA or pgpB.
- H2O + Phosphatidylglycerophosphate (dihexadecanoyl, n-C16:0) -> Phosphatidylglycerol (dihexadecanoyl, n-C16:0) + Phosphate in the periplasm. Phosphatidylglycerol phosphate phosphatase (periplasm, n-C16:0) (EC 3.1.3.27), encoded by pgpA or pgpB.
- H2O + Phosphatidylglycerophosphate (dihexadec-9-enoyl, n-C16:1) -> Phosphatidylglycerol (dihexadec-9-enoyl, n-C16:1) + Phosphate in the periplasm. Phosphatidylglycerol phosphate phosphatase (periplasm, n-C16:1) (EC 3.1.3.27), encoded by pgpA or pgpB.
- H2O + Phosphatidylglycerophosphate (dioctadecanoyl, n-C18:0) -> Phosphatidylglycerol (dioctadecanoyl, n-C18:0) + Phosphate in the periplasm. Phosphatidylglycerol phosphate phosphatase (periplasm, n-C18:0) (EC 3.1.3.27), encoded by pgpA or pgpB.
- H2O + Phosphatidylglycerophosphate (didodecanoyl, n-C12:0) -> Phosphatidylglycerol (didodecanoyl, n-C12:0) + Phosphate in the periplasm. Phosphatidylglycerol phosphate phosphatase (periplasm, n-C14:0) (EC 3.1.3.27), encoded by pgpA or pgpB.
- H2O + Phosphatidylglycerophosphate (ditetradecanoyl, n-C14:0) -> Phosphatidylglycerol (ditetradecanoyl, n-C14:0) + Phosphate in the periplasm. Phosphatidylglycerol phosphate phosphatase (periplasm, n-C14:0), encoded by pgpA or pgpB.
- H2O + Phosphatidylethanolamine (didodecanoyl, n-C12:0) -> 1-Acyl-sn-glycero-3-phosphoethanolamine (n-C12:0) + Dodecanoate (n-C12:0) + H+ in the periplasm. Phospholipase A2 (phosphatidylethanolamine, n-C12:0) (periplasm), encoded by pldA.
- 1-Acyl-sn-glycero-3-phosphoethanolamine (n-C12:0) + H2O -> Dodecanoate (n-C12:0) + Sn-Glycero-3-phosphoethanolamine + H+ in the periplasm. Lysophospholipase L1 (2-acylglycerophosphoethanolamine, n-C12:0) (periplasm), encoded by tesA.
- Sn-Glycero-3-phosphoethanolamine + H2O -> Ethanolamine + Glycerol 3-phosphate + H+ in the periplasm. Glycerophosphodiester phosphodiesterase (Glycerophosphoethanolamine) (EC 3.1.4.46, 3.1.4.2), encoded by glpQ.
- H2O + Phosphatidylethanolamine (ditetradecanoyl, n-C14:0) -> 1-Acyl-sn-glycero-3-phosphoethanolamine (n-C14:0) + H+ + Tetradecanoate (n-C14:0) in the periplasm. Phospholipase A2 (phosphatidylethanolamine, n-C14:0) (periplasm), encoded by pldA.
- 1-Acyl-sn-glycero-3-phosphoethanolamine (n-C14:0) + H2O -> Sn-Glycero-3-phosphoethanolamine + H+ + Tetradecanoate (n-C14:0) in the periplasm. Lysophospholipase L1 (2-acylglycerophosphoethanolamine, n-C14:0) (periplasm), encoded by tesA.
- H2O + Phosphatidylethanolamine (ditetradec-7-enoyl, n-C14:1) -> 1-Acyl-sn-glycero-3-phosphoethanolamine (n-C14:1) + H+ + Tetradecenoate (n-C14:1) in the periplasm. Phospholipase A2 (phosphatidylethanolamine, n-C14:1) (periplasm), encoded by pldA.
- 1-Acyl-sn-glycero-3-phosphoethanolamine (n-C14:1) + H2O -> Sn-Glycero-3-phosphoethanolamine + H+ + Tetradecenoate (n-C14:1) in the periplasm. Lysophospholipase L1 (2-acylglycerophosphoethanolamine, n-C14:1) (periplasm), encoded by tesA.
- H2O + Phosphatidylethanolamine (dihexadecanoyl, n-C16:0) -> 1-Acyl-sn-glycero-3-phosphoethanolamine (n-C16:0) + H+ + Hexadecanoate (n-C16:0) in the periplasm. Phospholipase A2 (phosphatidylethanolamine, n-C16:0) (periplasm), encoded by pldA.
- 1-Acyl-sn-glycero-3-phosphoethanolamine (n-C16:0) + H2O -> Sn-Glycero-3-phosphoethanolamine + H+ + Hexadecanoate (n-C16:0) in the periplasm. Lysophospholipase L1 (2-acylglycerophosphoethanolamine, n-C16:0) (periplasm), encoded by tesA.
- H2O + Phosphatidylethanolamine (didodecanoyl, n-C12:0) -> 2-Acyl-sn-glycero-3-phosphoethanolamine (n-C12:0) + Dodecanoate (n-C12:0) + H+ in the periplasm. Phospholipase A1 (phosphatidylethanolamine, n-C12:0) (periplasm), encoded by pldA.
- H2O + Phosphatidylethanolamine (ditetradecanoyl, n-C14:0) -> 2-Acyl-sn-glycero-3-phosphoethanolamine (n-C14:0) + H+ + Tetradecanoate (n-C14:0) in the periplasm. Phospholipase A1 (phosphatidylethanolamine, n-C14:0) (periplasm), encoded by pldA.
- H2O + Phosphatidylethanolamine (ditetradec-7-enoyl, n-C14:1) -> 2-Acyl-sn-glycero-3-phosphoethanolamine (n-C14:1) + H+ + Tetradecenoate (n-C14:1) in the periplasm. Phospholipase A1 (phosphatidylethanolamine, n-C14:1) (periplasm), encoded by pldA.
- H2O + Phosphatidylethanolamine (dihexadecanoyl, n-C16:0) -> 2-Acyl-sn-glycero-3-phosphoethanolamine (n-C16:0) + H+ + Hexadecanoate (n-C16:0) in the periplasm. Phospholipase A1 (phosphatidylethanolamine, n-C16:0) (periplasm) (EC 3.1.1.32), encoded by pldA.
- H2O + Phosphatidylethanolamine (dihexadec-9enoyl, n-C16:1) -> 1-Acyl-sn-glycero-3-phosphoethanolamine (n-C16:1) + H+ + Hexadecenoate (n-C16:1) in the periplasm. Phospholipase A2 (phosphatidylethanolamine, n-C16:1) (periplasm), encoded by pldA.
- 1-Acyl-sn-glycero-3-phosphoethanolamine (n-C16:1) + H2O -> Sn-Glycero-3-phosphoethanolamine + H+ + Hexadecenoate (n-C16:1) in the periplasm. Lysophospholipase L1 (2-acylglycerophosphoethanolamine, n-C16:1) (periplasm), encoded by tesA.
- H2O + Phosphatidylethanolamine (dihexadec-9enoyl, n-C16:1) -> 2-Acyl-sn-glycero-3-phosphoethanolamine (n-C16:1) + H+ + Hexadecenoate (n-C16:1) in the periplasm. Phospholipase A1 (phosphatidylethanolamine, n-C16:1) (periplasm), encoded by pldA.
- H2O + Phosphatidylethanolamine (dioctadecanoyl, n-C18:0) -> 2-Acyl-sn-glycero-3-phosphoethanolamine (n-C18:0) + H+ + Octadecanoate (n-C18:0) in the periplasm. Phospholipase A1 (phosphatidylethanolamine, n-C18:0) (periplasm) (EC 3.1.1.32), encoded by pldA.
- H2O + Phosphatidylethanolamine (dioctadec-11-enoyl, n-C18:1) -> 2-Acyl-sn-glycero-3-phosphoethanolamine (n-C18:1) + H+ + Octadecenoate (n-C18:1) in the periplasm. Phospholipase A1 (phosphatidylethanolamine, n-C18:1) (periplasm), encoded by pldA.
- H2O + Phosphatidylethanolamine (dioctadecanoyl, n-C18:0) -> 1-Acyl-sn-glycero-3-phosphoethanolamine (n-C18:0) + H+ + Octadecanoate (n-C18:0) in the periplasm. Phospholipase A2 (phosphatidylethanolamine, n-C18:0) (periplasm), encoded by pldA.
- 1-Acyl-sn-glycero-3-phosphoethanolamine (n-C18:0) + H2O -> Sn-Glycero-3-phosphoethanolamine + H+ + Octadecanoate (n-C18:0) in the periplasm. Lysophospholipase L1 (2-acylglycerophosphoethanolamine, n-C18:0) (periplasm), encoded by tesA.
- H2O + Phosphatidylethanolamine (dioctadec-11-enoyl, n-C18:1) -> 1-Acyl-sn-glycero-3-phosphoethanolamine (n-C18:1) + H+ + Octadecenoate (n-C18:1) in the periplasm. Phospholipase A2 (phosphatidylethanolamine, n-C18:1) (periplasm), encoded by pldA.
- 1-Acyl-sn-glycero-3-phosphoethanolamine (n-C18:1) + H2O -> Sn-Glycero-3-phosphoethanolamine + H+ + Octadecenoate (n-C18:1) in the periplasm. Lysophospholipase L1 (2-acylglycerophosphoethanolamine, n-C18:1) (periplasm), encoded by tesA.